Text mining of the figure suggests these Homo sapiens genes: LYST, CHRDL1, PTPRF, GSTA2, GSTM1, GSTM3, GSTP1, GSTZ1, GSTA5, GSTK1, GSTA1, GSTA3, GSTA4, GSTM2, GSTM4, GSTM5, GSTT2, GSTO1, GSTO2, GSTT2B

Caption: Model of the anthocyanin biosynthetic pathway. Enzymes are indicated in bold uppercase letters [,,]. PAL, Phenylalanine ammonia lyase; C4H, cinnamate 4-hydroxylase; 4CL, Cinnamic acid-4-hydroxylase; CHS, chalcone synthase; CHI, chalcone isomerase; F3H, Flavanone 3-hydroxylase; F3′H, Flavonoid 3′-hydroxylase; F3′5′H, Flavonoid 3′,5′-hydroxylase; ANS, Anthocyanidin synthase; LDOX, Leucoanthocyanidin dioxygenase; UFGT, UDP flavonoid 3-O-glucosyltransferase; UGT, UDP -glucosyltransferase; GST, Glutathione S-transferase; FLS, Flavonol synthase; ANR, Anthocyanidin reductase; EBGs, early biosynthetic gene; LBGs, late biosynthetic gene.
Paper: MYB-Mediated Regulation of Anthocyanin Biosynthesis. Huiling Yan, et al. Int J Mol Sci. 2021 Mar;22(6):3103. PMC8002911, F2
Pathway figure: The anthocyanin biosynthetic pathway
